MNXR157555: reaction in the MetaNetX namespace

Reaction: PppGpp (MNXM1094024) + H2O (WATER) = guanosine 3',5'-bis(diphosphate) (MNXM1189) + phosphate (MNXM9)
Not balanced or not checked.
Compounds:
- PppGpp (MNXM1094024; biggM:pppgpp)
- H2O (WATER; mnx:WATER), H2O, charge 0, SMILES [H]O[H]
- guanosine 3',5'-bis(diphosphate) (MNXM1189; chebi:77828), C10H12N5O17P4, charge -5, SMILES NC1=NC2=C(N=CN2[C@@H]2O[C@H](COP(=O)([O-])OP(=O)([O-])O)[C@@H](OP(=O)([O-])OP(=O)([O-])[O-])[C@H]2O)C(=O)N1
- phosphate (MNXM9; chebi:43474), HO4P, charge -2, SMILES [H]OP(=O)([O-])[O-]

The same reaction in each source database:
- BiGG GDTPR: 8 H+ + Phosphate + Guanosine 3',5'-bis(diphosphate) = H2O H2O + PppGpp
